Innate immunity
Metabolism-associated danger signal-induced immune response and reverse immune checkpoint-activated CD40+ monocyte differentiation. Jin Dai, et al. J Hematol Oncol. 2017;10:141. PMC5525309, F1

Innate immunity. a Innate immunity and novel MADS recognition. The classical innate immune system provides immediate and non-specific defense against pathogen or injury-generated molecules via PAMP/DAMP+PRR recognition in phagocytes and TC. Super Ag, a subset of pathogen toxins, can also bind to a multitude of TCR leading to TC activation. In addition, we propose a novel MADS recognition pathway, which allows metabolic risk factors to activate the innate immunity via responsive metabolic sensors in phagocytes and TC. The activation of innate immunity leads to pathogen elimination and inflammation (APC formation, cytokine generation, and TC activation). b Evidences of innate immunity in TC. Stimuli such as PAMP/DAMP, inflammatory cytokines and super Ag activate different subsets of TC and stimulate TC proliferation, inflammatory cytokine production, and phagocytosis. Words in red emphasize our newly proposed recognition pattern. Abbreviations: APC antigen present cell; Ag antigen; Ab antibody; BC B cell; BCR B cell receptor; CpG C, a cytosine triphosphate deoxynucleotide; p phosphodiester; G a guanine triphosphate deoxynucleotide; CTL cytotoxic T lymphocytes; DAMP danger-associated molecular patterns; d days; Foxp3 forkhead box P3; h hours; IL interleukin; IFN interferon; LPS lipopolysaccharide; MHC major histocompatibility complex; MADS metabolism-associated danger signal; NLR NOD (nucleotide-binding and oligomerization domain)-like receptors; PAMP pathogen-associated molecular patterns; PRR pattern recognition receptor; Poly(I:C) polyinosinic-polycytidylic acid; Pam 3CSK 4 tripalmitoyl-S-glycero-Cys-(Lys)4; RF risk factor; R848 Imidazoquinoline Resiquimod; SEB staphylococcal enterotoxin B; TC T cell; TCR T cell receptor; Th17 T helper 17 cell; TLR Toll-like receptors; SPA staphylococcal protein A; TNF tumor necrosis factor; TGF-β transforming growth factor beta

Text mining of the figure suggests these Homo sapiens genes: APC, CD4, TLR9, TLR8, TLR2, TLR7, PAM, CSK, TLR4, TLR3, TLR1
Text mining of the figure suggests these Mus musculus genes: Apc, Cd4, Tlr9, Tlr8, Tlr2, Tlr7, Pam, Csk, Tlr3, Tlr1, Ifna, seb
